A biochemical reaction

## Equation
ATP + Kanosamine <=> ADP + Kanosamine 6-phosphate

## Compounds
  ATP (C00002, C10H16N5O13P3)
  ADP (C00008, C10H15N5O10P2)
  Kanosamine (C12212, C6H13NO5)
  Kanosamine 6-phosphate (C12213, C6H14NO8P)

## Substrate-product pairs
  ATP / ADP (RC00002)
  Kanosamine / Kanosamine 6-phosphate (RC00017)

## Pathways
  Biosynthesis of ansamycins (map01051)
  Biosynthesis of secondary metabolites (map01110)

The reaction described above: ATP:kanosamine 6-phosphotransferase
KEGG reaction R06588

## Enzymes
  kanosamine kinase (EC 2.7.1.179)

## Orthologs
  kanosamine 6-kinase (rifN, asm22, K16018)

## Comment
  kanosamine 6-kinase, RifN Asm22

## Cross-references
  RHEA: 35754
